Organisms with evidence: Arabidopsis thaliana col, Homo sapiens, Sus scrofa
Source: MetaCyc

Steps:
1. D-glucopyranose + ATP => D-glucopyranose 6-phosphate + ADP + H+ (EC 2.7.1.1, 2.7.1.2)
   enzyme: glucokinase [Streptococcus mutans], encoded by glk (Q8DVE8); activated by Co2+ (allosteric), Mn2+ (allosteric); inhibited by β-D-glucose 6-phosphate (competitive), ADP (noncompetitive)
   enzyme: D-glucopyranose 6-kinase [Homo sapiens], encoded by HK3 (P52790), HK1 (P19367); located in membrane
   enzyme: glucokinase [Escherichia coli], encoded by glk (b2388); inhibited by D-glucosamine, phosphoenolpyruvate (competitive); located in cytosol
   enzyme: hexokinase [Arabidopsis thaliana], encoded by HXK2 (At2g19860), HXK1 (At4g29130)
   enzyme: glucokinase [Saccharomyces cerevisiae], encoded by GLK1 (YCL040W)
   enzyme: glucokinase [Thermotoga maritima], encoded by glk (TM_1469); activated by Co2+ (allosteric), Mn2+ (allosteric), Mg2+ (allosteric)
   enzyme: ATP:D-glucose 6-phosphotransferase [Nicotiana tabacum], encoded by Hxk2 (Q6Q8A5); located in chloroplast stroma
   enzyme: D-glucopyranose 6-kinase [Homo sapiens], encoded by HK2 (P52789); located in mitochondrial outer membrane
   enzyme: α-D-glucopyranose 6-kinase [Homo sapiens], encoded by HK2 (P52789); located in mitochondrial outer membrane
   enzyme: glucokinase [Homo sapiens], encoded by GCK (P35557)
   enzyme: α-D-glucopyranose 6-kinase [Homo sapiens], encoded by HK3 (P52790), HK1 (P19367); located in membrane
   enzyme: glucokinase [Giardia intestinalis], encoded by GL50803_8826 (E2RU42); inhibited by ADP (competitive), β-D-glucose 6-phosphate (competitive)
   enzyme: glucokinase [Bacillus subtilis], encoded by glcK (BSU24850); located in cytosol
2. D-glucopyranose 6-phosphate <=> α-D-glucopyranose 1-phosphate (EC 5.4.2.2)
   enzyme: phosphoglucomutase [Saccharomyces cerevisiae], encoded by PGM2 (YMR105C); inhibited by Li+
   enzyme: phosphoglucomutase [Homo sapiens], encoded by PGM2 (MSTP006)
   enzyme: phosphoglucomutase [Arabidopsis thaliana], encoded by PGM (At5g51820)
   enzyme: phosphoglucomutase [Saccharomyces cerevisiae], encoded by PGM1 (YKL127W)
   enzyme: α-phosphoglucomutase [Bacillus subtilis], encoded by pgcA (BSU09310)
   enzyme: phosphoglucomutase [Pseudomonas aeruginosa], encoded by algC (PA5322); cofactors: Mg2+
   enzyme: α-phosphoglucomutase, gene not recorded (protein StpPGM)
   enzyme: phosphoglucomutase [Homo sapiens], encoded by PGM2 (MSTP006); activated by Mg2+ (allosteric)
   enzyme: phosphoglucomutase [Escherichia coli], encoded by pgm (b0688); cofactors: Mg2+; activated by α-glucose 1,6-bisphosphate, L-cysteine; inhibited by acetyl-CoA (noncompetitive), GTP (noncompetitive), Be2+, p-chloromercuribenzoate, α-glucose 1,6-bisphosphate (competitive), Mn2+, Fe2+, dTDP (noncompetitive), α-D-glucopyranose 1-phosphate (competitive), Cu+, coenzyme A (noncompetitive), Al3+; located in cytosol
   enzyme: phosphoglucomutase [Mycobacterium tuberculosis], encoded by pgmA (I6Y2G3); inhibited by β-D-fructose 2,6-bisphosphate (competitive); located in cytosol
   enzyme: phosphoglucomutase [Homo sapiens], encoded by PGM1 (P36871); cofactors: Mg2+; located in cytoplasm
   enzyme: phosphoglucomutase [Bifidobacterium longum], encoded by pgmA
   enzyme: phosphoglucomutase [Lactococcus lactis], encoded by pgmA
   enzyme: phosphoglucomutase [Solanum tuberosum], encoded by pgm II
   enzyme: phosphoglucomutase [Yersinia enterocolitica (type O:8)], encoded by pgm (A1JQP9)
3. H+ + α-D-glucopyranose 1-phosphate + GTP => GDP-α-D-glucose + diphosphate (EC 2.7.7.34)
   enzyme: GDP-D-glucose pyrophosphorylase [Sus scrofa], encoded by GMPP (Q9TRF4); activated by Mg2+ (allosteric)
   enzyme: glucose-1-phosphate guanylyltransferase, gene not recorded; inhibited by α-D-mannose 1-phosphate (competitive)

Genes (20): glk, HK3, HK1, HXK2, GLK1, Hxk2, HK2, GCK, GL50803_8826, HXK1, glcK, PGM2, PGM, PGM1, pgcA, algC, pgm, pgmA, pgm II, GMPP

Pathway name: GDP-α-D-glucose biosynthesis

Identifier: PWY-5661
Synonyms: GDP-α-D-glucose biosynthesis; GDP-glucose biosynthesis
Pathway class: GDP-sugar Biosynthesis
Expected taxonomic range: Eukaryota; Bacteria; Archaea
Key reactions: GDP-D-glucose pyrophosphorylase
References: PMID 13876631, 6034677, 4891956, 4880218, 11082198, 7688733

Summary:
About 50 different nucleoside diphosphate sugars have been isolated, and many of these have been shown to be intermediates in the biosynthesis of various types of complex carbohydrates [PMID 11082198]. These substances and the enzymes involved in their synthesis, i.e., the nueleoside diphosphate sugar pyrophosphorylases, have been found in many organisms, including microorganisms, plants and animals [PMID 6034677, 4880218, 4891956].

The biological synthesis of GDP-α-D-glucose was first described in 1961 in bovine mammary gland [PMID 13876631]. The authors found that it was synthesized from GTP and α-D-glucopyranose 1-phosphate by the enzyme glucose-1-phosphate guanylyltransferase, which they partially purified. A similar enzyme was partially purified from human mast cell tumors [PMID 6034677]. That enzyme also had GDP-D-mannose pyrophosphorylase activity. Surprisingly, no further work has focused on this enzyme since the 1967 publication.

A dimeric GDP-D-mannose pyrophosphorylase (EC 2.7.7.13) has been purified from pig liver, and was shown to have higher activity with GDP-α-D-glucose (assayed in the reverse direction) than with GDP-α-D-mannose [PMID 7688733]. The purified small subunit from that enzyme was able to catalyze the GDP-D-mannose pyrophosphorylase activity on its own, but had no activity with α-D-glucopyranose 1-phosphate, prompting the authors to suggest that the (uncharacterized) large subunit may be responsible for the GDP-D-glucose pyrophosphorylase activity. This hypothesis has not been tested yet [PMID 11082198].
